Artn (MGI:MGI:1333791)
GO-CAM causal activity model. Organism: Mus musculus.

Annotated activities:
- Artn has glial cell-derived neurotrophic factor receptor binding [sequence orthology: PMID 10673327]
- Artn acts causally upstream of or within axon guidance [direct assay: PMID 12160745]
- Artn acts causally upstream of or within peripheral nervous system development [mutant phenotype: PMID 12160745]
- Artn acts causally upstream of or within induction of positive chemotaxis (occurs in sympathetic nervous system) [direct assay: PMID 12160745]
- Artn acts causally upstream of or within cell surface receptor signaling pathway [sequence orthology: PMID 9883723]
- Artn has protein binding; input Gfra3 [physical interaction: PMID 15204970]
- Artn has signaling receptor binding; input Gfra3 [physical interaction: PMID 15204970]
Other statements:
- Artn (located in extracellular region) [direct assay: PMID 15204970]